Caption: Interplay of oxidative stress and tuberculosis. Infection with drug-susceptible or MDR-TB can lead to active clinical disease in humans prompting diagnosis and the prescription of first- or second-line drugs, respectively. TB disease also leads to increased oxidative burden (ROS, RNI) in the lung that aids in the activation of TB prodrugs. Supplements such as vitamin C may augment the treatment of TB by inhibiting the emergence of “persisters” through mechanisms including downregulation of mycobacterial siderophore biosynthesis. Unsuccessful treatment can lead to subsequent TB relapse. Mycobacterium tuberculosis can also remain dormant in the host during a latent TB infection. Administration of supplements (cysteine, vitamin C, and AC2P36) may provide a pathway for inhibiting the reactivation of latent TB potentially by increasing the intramycobacterial OS and alteration in “lipid/thiol” biosynthesis.
Paper: Role of Oxidative Stress in the Pathology and Management of Human Tuberculosis. Madhur D. Shastri, et al. Oxid Med Cell Longev. 2018;2018:7695364. PMC6201333, F1
Pathway figure: Interplay of oxidative stress and tuberculosis
